Ortholog: regulatory protein SIR3
KEGG ortholog K11122
Symbol: SIR3

Functional classification:
  KEGG Orthology (KO) > Brite Hierarchies > Protein families: genetic information processing > DNA replication proteins
  KEGG Orthology (KO) > Brite Hierarchies > Protein families: genetic information processing > Chromosome and associated proteins
  DNA replication proteins > Eukaryotic type > DNA Replication Termination Factors > Telomere proteins > SIR proteins
  Chromosome and associated proteins > Eukaryotic type > Histone modification proteins > Sir proteins

Genes in model organisms:
  Saccharomyces cerevisiae (budding yeast): SIR3

References:
  Connelly JJ et al. Structure and function of the Saccharomyces cerevisiae Sir3 BAH domain. Mol Cell Biol 26:3256-65 (2006) doi:10.1128/MCB.26.8.3256-3265.2006
